Coenzyme A biosynthesis in Nocardia farcinica (strain IFM 10152)

Class: Cofactor biosynthesis

Sub-pathway: CoA from (R)-pantothenate
Step 1 of 5: Pantothenate kinase, gene coaA (NFA_48170), UniProt Q5YQ72, EC 2.7.1.33
  (R)-pantothenate + ATP = (R)-4'-phosphopantothenate + ADP + H(+) [RHEA:16373]
  Location: Cytoplasm
  Evidence for the pathway: by sequence model
Step 1 of 5: Type III pantothenate kinase, gene coaX (NFA_4080), UniProt Q5Z2U1, EC 2.7.1.33
  (R)-pantothenate + ATP = (R)-4'-phosphopantothenate + ADP + H(+) [RHEA:16373]
  Cofactors: NH4(+), K(+)
  Location: Cytoplasm
  Evidence for the pathway: by sequence model
Step 4 of 5: Phosphopantetheine adenylyltransferase, gene coaD (NFA_41890), UniProt Q5YS03, EC 2.7.7.3
  (R)-4'-phosphopantetheine + ATP + H(+) = 3'-dephospho-CoA + diphosphate [RHEA:19801]
  Cofactors: Mg(2+)
  Location: Cytoplasm
  Evidence for the pathway: by sequence model
Step 5 of 5: Dephospho-CoA kinase, gene coaE (NFA_18990), UniProt Q5YYJ6, EC 2.7.1.24
  3'-dephospho-CoA + ATP = ADP + CoA + H(+) [RHEA:18245]
  Location: Cytoplasm
  Evidence for the pathway: by sequence model
